EC 1.4.1.5: L-amino-acid dehydrogenase

Class: Oxidoreductases (EC 1.-.-.-) > Acting on the CH-NH2 group of donors (EC 1.4.-.-) > With NAD(+) or NADP(+) as acceptor (EC 1.4.1.-)
Reaction catalysed:
- an L-alpha-amino acid + NAD(+) + H2O = a 2-oxocarboxylate + NH4(+) + NADH + H(+)
Rhea reactions: an L-alpha-amino acid + NAD(+) + H2O = a 2-oxocarboxylate + NH4(+) + NADH + H(+) (RHEA:10396)
Comments:
- Acts on aliphatic amino acids.
